DNA polymerase eta (gene POLH, UniProt Q9JJN0, HMDBP14196); also called RAD30 homolog A, Xeroderma pigmentosum variant type protein homolog

Organism: Mus musculus
EC: 2.7.7.7
Specific function: DNA polymerase specifically involved in the DNA repair by translesion synthesis (TLS) (PubMed:10871396). Due to low processivity on both damaged and normal DNA, cooperates with the heterotetrameric (REV3L, REV7, POLD2 and POLD3) POLZ complex for complete bypass of DNA lesions. Inserts one or 2 nucleotide(s) opposite the lesion, the primer is further extended by the tetrameric POLZ complex. In the case of 1,2-intrastrand d(GpG)-cisplatin cross-link, inserts dCTP opposite the 3' guanine (By similarity). Particularly important for the repair of UV-induced pyrimidine dimers (PubMed:10871396). Although inserts the correct base, may cause base transitions and transversions depending upon the context. May play a role in hypermutation at immunoglobulin genes. Forms a Schiff base with 5'-deoxyribose phosphate at abasic sites, but does not have any lyase activity, preventing the release of the 5'-deoxyribose phosphate (5'-dRP) residue. This covalent trapping of the enzyme by the 5'-dRP residue inhibits its DNA synthetic activity during base excision repair, thereby avoiding high incidence of mutagenesis. Targets POLI to replication foci (By similarity).
Domains: IMS (PF00817), IMS_C (PF11799), zf_UBZ (PF18439)

Reactions
Deoxynucleoside triphosphate + DNA(n) = Pyrophosphate + DNA(n + 1) (experimental data)

Associated metabolites
Schiff base

Pathways
Fanconi anemia pathway (map03460); Platinum drug resistance (map01524)

Gene Ontology
Biological process: DNA synthesis involved in DNA repair; cellular response to UV-C; error-prone translesion synthesis; response to UV-C; postreplication repair; response to radiation; pyrimidine dimer repair; DNA replication
Cellular component: replication fork; cytosol; nucleoplasm; nucleus; site of double-strand break
Molecular function: DNA-directed DNA polymerase activity; damaged DNA binding; metal ion binding

References
PMID 16141072, PMID 14657033, PMID 10871396